# aminoglycoside 9-adenylyltransferase
KEGG ortholog K19279
Symbol: ant9
EC: 2.7.7.-

Functional classification:
  KEGG Orthology (KO) > Brite Hierarchies > Protein families: signaling and cellular processes > Antimicrobial resistance genes
  Antimicrobial resistance genes > Gene variants > Aminoglycoside resistance genes > O-Phosphotransferases

Cross-references:
  COG: COG1708

References:
  Murphy E. Nucleotide sequence of a spectinomycin adenyltransferase AAD(9) determinant from Staphylococcus aureus and its relationship to AAD(3") (9). Mol Gen Genet 200:33-9 (1985) PMID:2993813
  Shaw KJ et al. Molecular genetics of aminoglycoside resistance genes and familial relationships of the aminoglycoside-modifying enzymes. Microbiol Rev 57:138-63 (1993) PMID:8385262
